Variant: STIM1 gain-of-function mutation
KEGG variant 6786v1, Homo sapiens
Type: Gain of function
Gene: STIM1  stromal interaction molecule 1

## Variations
  mutations; OmimVar: 605921

## Networks
  Calcium signaling (nt06528)

## Diseases
  Tubular aggregate myopathy (H02258)
  Stormorken syndrome (H02259)

## References
  Silva-Rojas R et al. STIM1/ORAI1 Loss-of-Function and Gain-of-Function Mutations Inversely Impact on SOCE and Calcium Homeostasis and Cause Multi-Systemic Mirror Diseases. Front Physiol 11:604941 (2020) doi:10.3389/fphys.2020.604941
  Gang Q et al. Genetic defects are common in myopathies with tubular aggregates. Ann Clin Transl Neurol 9:4-15 (2022) doi:10.1002/acn3.51477
